lipopolysaccharide heptosyltransferase III
KEGG ortholog K02849
Symbol: waaQ, rfaQ
EC: 2.4.99.25

[Pathways]
  Lipopolysaccharide biosynthesis (map00540)
  Metabolic pathways (map01100)

[Functional classification]
  KEGG Orthology (KO) > Brite Hierarchies > Protein families: metabolism > Lipopolysaccharide biosynthesis proteins
  Enzymes > 2. Transferases > 2.4  Glycosyltransferases > 2.4.99  Transferring other glycosyl groups > 2.4.99.25  lipopolysaccharide heptosyltransferase III
  Lipopolysaccharide biosynthesis proteins > Core region

[Genes in model organisms]
  Escherichia coli K-12 MG1655: waaQ

[Cross-references]
  COG: COG0859
  GO: 0008920
  CAZy: GT9

[References]
  Yethon JA et al. Involvement of waaY, waaQ, and waaP in the modification of Escherichia coli lipopolysaccharide and their role in the formation of a stable outer membrane. J Biol Chem 273:26310-6 (1998) PMID:9756860
